Errfi1, Grb2 mouse PMID:16247031
GO-CAM causal activity model. Organism: Mus musculus.
Gene products: Errfi1, Grb2

Activities:
1. activity of Errfi1 [direct assay, mutant phenotype: PMID 16247031]
   is causally upstream of or within cell migration [direct assay, mutant phenotype: PMID 16247031]
2. activity of Errfi1 [mutant phenotype: PMID 16247031]
   is causally upstream of or within neuron projection development [mutant phenotype: PMID 16247031]
3. activity of Errfi1 [mutant phenotype: PMID 16247031]
   is causally upstream of or within response to hepatocyte growth factor [mutant phenotype: PMID 16247031]
4. protein binding, enabled by Errfi1 [physical interaction: PMID 16247031]
5. protein binding, enabled by Grb2 [physical interaction: PMID 16247031]